rhizobactin 1021 biosynthesis

Source: MetaCyc pathway diagram

Identifier: PWY-761

Processes:
1. L-aspartate-semialdehyde + glu <=> L-2,4-diaminobutanoate + 2-oxoglutarate
   catalysed by: Dat; EctB (needs or is activated by K+, PLP); PvdH; L-2,4-diaminobutyrate aminotransferase/decarboxylase; RhbA
2. L-2,4-diaminobutanoate + H+ => propane-1,3-diamine + CO2
   catalysed by: RhbB; L-2,4-diaminobutyrate aminotransferase/decarboxylase; Ddc; Ddc (needs or is activated by PLP, Ca2+)
3. NADPH + O2 + propane-1,3-diamine => N-(3-aminopropyl)hydroxylamine + H2O + NADP+
   catalysed by: AcbB; BfnB; RhbE
4. acetyl-CoA + N-(3-aminopropyl)hydroxylamine => N-(3-aminopropyl)-N-hydroxyacetamide + coenzyme A
   catalysed by: RhbD
5. N-(3-aminopropyl)-N-hydroxyacetamide + citrate + ATP => diphosphate + H+ + AMP + (citryl)-N-(3-aminopropyl)-N-hydroxyacetamide
   catalysed by: RhbC
6. ATP + N-(3-aminopropyl)-N-hydroxyacetamide + (citryl)-N-(3-aminopropyl)-N-hydroxyacetamide => schizokinen + H+ + AMP + diphosphate
   catalysed by: RhbF
7. schizokinen + H+ + octanoate => rhizobactin 1021 + H2O
